CircRNAs: role in human diseases and potential use as biomarkers
CircRNAs: role in human diseases and potential use as biomarkers. Lorena Verduci, et al. Cell Death Dis. 2021 May;12(5):468. PMC8113373, F3

CircANKS1B promotes the epithelial-to-mesenchymal transition (EMT) in triple-negative breast cancer sponging the miR-148a-3p and miR-152-3p, enhancing the expression of transcription factor USF1 and activating the TGF-β1/Smad signaling pathway.

Automatic matches of the figure's words to Homo sapiens gene names (unchecked): TGFB1, USF1, SMAD1, SMAD2, SMAD5, SMAD6, SMAD9, SMAD3, SMAD4, SMAD7
